Type: protein
Organism: Homo sapiens

Targets:
[this protein] up-regulates the activity of DIAPH1. PMID 22820501
[this protein] up-regulates F-actin_assembly (phenotype) (indirect). PMID 23450633
[this protein] up-regulates the activity of PFN1. PMID 22820501
[this protein] up-regulates the activity of MAPK8 by binding. PMID 8824197
[this protein] up-regulates the activity of PKN1 by binding. PMID 27270401
[this protein] up-regulates the activity of PKN2 by binding. PMID 27270401
[this protein] up-regulates PLD1 by binding. PMID 11102529
[this protein] up-regulates the activity of ROCK1 by binding. PMID 23151663, PMID 25010901
[this protein] up-regulates the activity of EZR by phosphorylation at Thr567. PMID 35267019
[this protein] up-regulates the activity of MSN by phosphorylation at Thr558. PMID 35267019
[this protein] up-regulates the activity of PTK2 by phosphorylation at Tyr397. PMID 12087088
[this protein] up-regulates the activity of RDX by phosphorylation at Thr564. PMID 35267019
[this protein] up-regulates FHL2 by relocalization. PMID 11847121

Regulator: RHOA
Identifier: P61586
Protein name: Transforming protein RhoA